Gamma-glutamylcyclotransferase (gene GGCT, UniProt O75223, HMDBP09388, locus 7p15-p14); also called Cytochrome c-releasing factor 21

Organism: Homo sapiens
Type: enzyme
EC: 4.3.2.9
General function: Involved in acyltransferase activity
Specific function: Catalyzes the formation of 5-oxoproline from gamma-glutamyl dipeptides and may play a significant role in glutathione homeostasis. Induces release of cytochrome c from mitochondria with resultant induction of apoptosis.
Domains: AIG2 (PF06094)

Reactions:
(Gamma-L-glutamyl)-L-amino acid = Pyroglutamic acid + L-amino acid (experimental data)
reaction R02743 (experimental data)
(5-L-Glutamyl)-L-amino acid = Pyroglutamic acid + L-Amino acid (experimental data; R03749)

Associated metabolites:
Pyroglutamic acid; L-Cysteine; gamma-Glutamylcysteine

Pathways:
5-oxoprolinase deficiency (SMP00500); 5-Oxoprolinuria (SMP00143); Gamma-glutamyl-transpeptidase deficiency (SMP00501); Gamma-Glutamyltransferase Deficiency (SMP00183); Glutathione metabolism (map00480); Glutathione metabolism (map00480); Glutathione Synthetase Deficiency (SMP00337)

Gene Ontology:
Biological process: glutathione biosynthetic process; release of cytochrome c from mitochondria; xenobiotic metabolic process
Cellular component: cytosol
Molecular function: protein homodimerization activity; gamma-glutamylcyclotransferase activity

References:
PMID 14702039, PMID 15489334, PMID 16765912, PMID 18515354, PMID 17932939